An enzyme

Reaction
L-glutamine + 7-cyano-7-carbaguanine15 in tRNA + H2O = L-glutamate + archaeine15 in tRNA

Substrates
L-glutamine; 7-cyano-7-carbaguanine15 in tRNA; H2O

Products
L-glutamate; archaeine15 in tRNA

This enzyme is archaeosine synthase.
EC 2.6.1.97
Class: Transferases > Transferring nitrogenous groups > Transaminases
Systematic name: L-glutamine:7-cyano-7-carbaguanine aminotransferase
Also called: ArcS; TgtA2; MJ1022 (gene name); glutamine:preQ0-tRNA amidinotransferase (incorrect)

Comment
In Euryarchaeota the reaction is catalysed by ArcS [1,2]. In Crenarchaeota, which do not have an ArcS homologue, the reaction is catalysed either by a homologue of EC 6.3.4.20, 7-cyano-7-deazaguanine synthase that includes a glutaminase domain (cf. EC 3.5.1.2), or by a homologue of EC 1.7.1.13, preQ1 synthase [2]. The enzyme from the Euryarchaeon Methanocaldococcus jannaschii can also use arginine and ammonium as amino donors.

Orthologs
archaeosine synthase alpha-subunit (tgtA2, arcS, K07557)

History
EC 2.6.1.97 created 2012

References
Phillips G et al. Discovery and characterization of an amidinotransferase involved in the modification of archaeal tRNA. J Biol Chem 285:12706-13 (2010) PMID:20129918
Phillips G et al. Diversity of archaeosine synthesis in crenarchaeota. ACS Chem Biol 7:300-5 (2012) PMID:22032275
